microRNA: hsa-miR-548x-3p
Species: Homo sapiens
Database: miRTarBase
Content: experimentally tested microRNA to target interactions; genes are those of the organism named

Weak evidence from HITS-CLIP, PMID 19536157 (12):
ZNF749 LAMTOR1 DGKE CCBE1 TMLHE ZNF460 PPIP5K2 PKIA WTIP CKS2 G2E3 SNX12

Weak evidence from HITS-CLIP, PMID 21572407 (1):
MRPS10

Weak evidence from HITS-CLIP, PMID 23313552 (21):
- RSRC1 (arginine and serine rich coiled-coil 1)
- MRO (maestro)
- HYCC2 (hyccin PI4KA lipid kinase complex subunit 2)
- SEMA4D (semaphorin 4D)
- NHLRC2 (NHL repeat containing 2)
- SOAT1 (sterol O-acyltransferase 1)
- DGS2 (DiGeorge syndrome/velocardiofacial syndrome complex 2)
- MAP3K1 (mitogen-activated protein kinase kinase kinase 1)
- SCIMP (SLP adaptor and CSK interacting membrane protein)
- ELAPOR1 (endosome-lysosome associated apoptosis and autophagy regulator 1)
- HHIP (hedgehog interacting protein)
- RPL10A (ribosomal protein L10a)
- TRIM45 (tripartite motif containing 45)
- TOR1AIP2 (torsin 1A interacting protein 2)
- ZFHX3 (zinc finger homeobox 3)
- ZNF574 (zinc finger protein 574)
- LONRF3 (LON peptidase N-terminal domain and ring finger 3)
- KCNJ15 (potassium inwardly rectifying channel subfamily J member 15)
- XRN2 (5'-3' exoribonuclease 2)
- ITPRIPL2 (ITPRIP like 2)
- TJP1 (tight junction protein 1)

Weak evidence from HITS-CLIP, PMID 23824327 (80):
- VCAM1 (vascular cell adhesion molecule 1)
- CTNNA3 (catenin alpha 3)
- SIX4 (SIX homeobox 4)
- INTU (inturned planar cell polarity protein)
- OXSR1 (oxidative stress responsive kinase 1)
- ANAPC16 (anaphase promoting complex subunit 16)
- CD300LD-AS1 (CD300LD antisense RNA 1)
- EMP2 (epithelial membrane protein 2)
- IFT56 (intraflagellar transport 56)
- SYT2 (synaptotagmin 2)
- ENAH (ENAH actin regulator)
- HINT1 (histidine triad nucleotide binding protein 1)
- ZBTB10 (zinc finger and BTB domain containing 10)
- FAXC (failed axon connections homolog, metaxin like GST domain containing)
- LIMD1 (LIM domain containing 1)
- NUDT21 (nudix hydrolase 21)
- KCNK10 (potassium two pore domain channel subfamily K member 10)
- SERBP1 (SERPINE1 mRNA binding protein 1)
- GIN1 (gypsy retrotransposon integrase 1)
- TCF24 (transcription factor 24)
- ESR1 (estrogen receptor 1)
- CLNK (cytokine dependent hematopoietic cell linker)
- UFM1 (ubiquitin fold modifier 1)
- ETV3 (ETS variant transcription factor 3)
- CTDSPL2 (CTD small phosphatase like 2)
- XKR6 (XK related 6)
- KDM5A (lysine demethylase 5A)
- SUB1 (SUB1 regulator of transcription)
- LMBR1 (limb development membrane protein 1)
- PNRC1 (proline rich nuclear receptor coactivator 1)
- ZNF99 (zinc finger protein 99)
- UNC93A (unc-93 homolog A)
- CCDC117 (coiled-coil domain containing 117)
- SLCO3A1 (solute carrier organic anion transporter family member 3A1)
- ZNF566 (zinc finger protein 566)
- GMPR (guanosine monophosphate reductase)
- ADAM17 (ADAM metallopeptidase domain 17)
- BTBD3 (BTB domain containing 3)
- PDGFRA (platelet derived growth factor receptor alpha)
- ZIC2 (Zic family zinc finger 2)
- CCDC158 (coiled-coil domain containing 158)
- TRMT9B (tRNA methyltransferase 9B (putative))
- PSPC1 (paraspeckle component 1)
- CDKL2 (cyclin dependent kinase like 2)
- ASH1L (ASH1 like histone lysine methyltransferase)
- PKN2 (protein kinase N2)
- RESF1 (retroelement silencing factor 1)
- RNF2 (ring finger protein 2)
- PGM2 (phosphoglucomutase 2)
- NUDCD3 (NudC domain containing 3)
- ZNF280B (zinc finger protein 280B)
- ARLN (allregulin)
- ZNF608 (zinc finger protein 608)
- PPP2R5E (protein phosphatase 2 regulatory subunit B'epsilon)
- ZYG11B (zyg-11 family member B, cell cycle regulator)
- ATF6B (activating transcription factor 6 beta)
- NHSL1 (NHS like 1)
- CXCR5 (C-X-C motif chemokine receptor 5)
- STX4 (syntaxin 4)
- GRIK4 (glutamate ionotropic receptor kainate type subunit 4)
- PDCD4 (programmed cell death 4)
- FUNDC2 (FUN14 domain containing 2)
- SLC25A11 (solute carrier family 25 member 11)
- ZNF583 (zinc finger protein 583)
- GBP6 (guanylate binding protein family member 6)
- MICA (MHC class I polypeptide-related sequence A)
- MEF2C (myocyte enhancer factor 2C)
- FDX1 (ferredoxin 1)
- PLXNA4 (plexin A4)
- IGF2BP1 (insulin like growth factor 2 mRNA binding protein 1)
- AMPD3 (adenosine monophosphate deaminase 3)
- GGCX (gamma-glutamyl carboxylase)
- ZNF581 (zinc finger protein 581)
- SPATS2L (spermatogenesis associated serine rich 2 like)
- CDC14B (cell division cycle 14B)
- LNPK (lunapark, ER junction formation factor)
- ASAP2 (ArfGAP with SH3 domain, ankyrin repeat and PH domain 2)
- VDR (vitamin D receptor)
- CLN8 (CLN8 transmembrane ER and ERGIC protein)
- CD59 (CD59 molecule (CD59 blood group))

Weak evidence from HITS-CLIP, PMID 24906430 (2):
ZRANB1 ATP9A

Weak evidence from HITS-CLIP, PMID 27418678 (6):
- MAPKAPK5 (MAPK activated protein kinase 5)
- KIF1B (kinesin family member 1B)
- ZNF607 (zinc finger protein 607)
- IGSF9 (immunoglobulin superfamily member 9)
- GNPTAB (N-acetylglucosamine-1-phosphate transferase subunits alpha and beta)
- KLHDC10 (kelch domain containing 10)

Weak evidence from PAR-CLIP, HITS-CLIP, PMID 21572407 (1):
SPRY1

Weak evidence from PAR-CLIP, PMID 20371350 (21):
- ARID1A (AT-rich interaction domain 1A)
- ATF7IP (activating transcription factor 7 interacting protein)
- DDX21 (DExD-box helicase 21)
- DEPDC1B (DEP domain containing 1B)
- EIF2S2 (eukaryotic translation initiation factor 2 subunit beta)
- GRB2 (growth factor receptor bound protein 2)
- GSKIP (GSK3B interacting protein)
- HOXA9 (homeobox A9)
- KHSRP (KH-type splicing regulatory protein)
- MKNK2 (MAPK interacting serine/threonine kinase 2)
- MPZL1 (myelin protein zero like 1)
- MTMR3 (myotubularin related protein 3)
- NRBF2 (nuclear receptor binding factor 2)
- OTUD4 (OTU deubiquitinase 4)
- PHF19 (PHD finger protein 19)
- PSAT1 (phosphoserine aminotransferase 1)
- RPS16 (ribosomal protein S16)
- SKI (SKI proto-oncogene)
- TENT4A (terminal nucleotidyltransferase 4A)
- TGFBR3 (transforming growth factor beta receptor 3)
- TMEM64 (transmembrane protein 64)

Weak evidence from PAR-CLIP, PMID 21572407 (32):
- ALG1 (ALG1 chitobiosyldiphosphodolichol beta-mannosyltransferase)
- ARF1 (ARF GTPase 1)
- ARK2N (arkadia (RNF111) N-terminal like PKA signaling regulator 2N)
- CBFB (core-binding factor subunit beta)
- CNIH1 (cornichon family member 1)
- DAZAP1 (DAZ associated protein 1)
- DYNC1LI2 (dynein cytoplasmic 1 light intermediate chain 2)
- FHIP2A (FHF complex subunit HOOK interacting protein 2A)
- GPC4 (glypican 4)
- GTF2B (general transcription factor IIB)
- HNRNPU (heterogeneous nuclear ribonucleoprotein U)
- LLGL2 (LLGL scribble cell polarity complex component 2)
- MFAP3 (microfibril associated protein 3)
- MOB1B (MOB kinase activator 1B)
- MTF2 (metal response element binding transcription factor 2)
- PDZD8 (PDZ domain containing 8)
- RAB5IF (RAB5 interacting factor)
- RECK (reversion inducing cysteine rich protein with kazal motifs)
- RGPD4 (RANBP2 like and GRIP domain containing 4)
- SLC25A43 (solute carrier family 25 member 43)
- SLC35D1 (solute carrier family 35 member D1)
- SNCB (synuclein beta)
- SPC25 (SPC25 component of NDC80 kinetochore complex)
- SPPL3 (signal peptide peptidase like 3)
- SYNCRIP (synaptotagmin binding cytoplasmic RNA interacting protein)
- TM7SF3 (transmembrane 7 superfamily member 3)
- TSPAN3 (tetraspanin 3)
- TVP23C (trans-golgi network vesicle protein 23 homolog C)
- VEZF1 (vascular endothelial zinc finger 1)
- YY2 (YY2 transcription factor)
- ZNF829 (zinc finger protein 829)
- ZSCAN12 (zinc finger and SCAN domain containing 12)

Weak evidence from PAR-CLIP, PMID 22012620 (20):
CABLES1, COL4A3, ELK3, ERI1, FANCC, FBLN2, HAS3, ICOSLG, MGARP, MKRN3, PTBP3, RASGEF1A, SAR1B, SEMA4F, TBC1D22B, TMEM18, TRIM72, TRUB1, ZNF100, ZNF81

Weak evidence from PAR-CLIP, PMID 22100165 (39):
- ABHD2 (abhydrolase domain containing 2, acylglycerol lipase)
- ACSL3 (acyl-CoA synthetase long chain family member 3)
- ADAMTS5 (ADAM metallopeptidase with thrombospondin type 1 motif 5)
- CCDC9B (coiled-coil domain containing 9B)
- CD1D (CD1d molecule)
- CHMP1B (charged multivesicular body protein 1B)
- COA8 (cytochrome c oxidase assembly factor 8)
- CRNKL1 (crooked neck pre-mRNA splicing factor 1)
- DENND4C (DENN domain containing 4C)
- DNAAF3 (dynein axonemal assembly factor 3)
- EXD2 (exonuclease 3'-5' domain containing 2)
- EXOC2 (exocyst complex component 2)
- FOXN2 (forkhead box N2)
- FRMD5 (FERM domain containing 5)
- GABRB3 (gamma-aminobutyric acid type A receptor subunit beta3)
- GJD3 (gap junction protein delta 3)
- GPC5 (glypican 5)
- GSR (glutathione-disulfide reductase)
- HAUS6 (HAUS augmin like complex subunit 6)
- HSBP1 (heat shock factor binding protein 1)
- HSPA14 (heat shock protein family A (Hsp70) member 14)
- ILDR1 (immunoglobulin like domain containing receptor 1)
- IMP3 (IMP U3 small nucleolar ribonucleoprotein 3)
- LMAN1 (lectin, mannose binding 1)
- MTPAP (mitochondrial poly(A) polymerase)
- P2RY10 (P2Y receptor family member 10)
- PALM2AKAP2 (PALM2 and AKAP2 fusion)
- PGK1 (phosphoglycerate kinase 1)
- PTPRG (protein tyrosine phosphatase receptor type G)
- RABIF (RAB interacting factor)
- RCC2 (regulator of chromosome condensation 2)
- SNAI2 (snail family transcriptional repressor 2)
- ST6GAL2 (ST6 beta-galactoside alpha-2,6-sialyltransferase 2)
- TEX55 (testis expressed 55)
- TMCC3 (transmembrane and coiled-coil domain family 3)
- TNFAIP3 (TNF alpha induced protein 3)
- TNFSF15 (TNF superfamily member 15)
- ZC3HAV1L (ZC3HAV1 like)
- ZNF207 (zinc finger protein 207)

Weak evidence from PAR-CLIP, PMID 22291592 (1):
ZNF652

Weak evidence from PAR-CLIP, PMID 23446348 (17):
PURA, HMGN2, ZNF620, FBXL13, MYO6, MYBPC1, ID4, AMER1, MRGBP, NHLRC3, HES7, SSU72, YES1, PSMA2, BCAT1, RARB, EIF1AX

Weak evidence from PAR-CLIP, PMID 23592263 (21):
ABCE1, BMAL1, CDKN1B, FEM1C, GRK2, HSPA5, IER2, IGF2BP3, KANSL1, M6PR, NEK7, POGK, RHOB, SKIL, SLC71A2, SOX4, SUZ12, TM9SF3, TSC22D2, UGCG, WEE1

Weak evidence from PAR-CLIP, PMID 24398324 (3):
- CELSR3 (cadherin EGF LAG seven-pass G-type receptor 3)
- HSPA1B (heat shock protein family A (Hsp70) member 1B)
- KRAS (KRas proto-oncogene, GTPase)

Weak evidence from PAR-CLIP, PMID 26701625 (4):
PHF12 HMGB1 SLC16A1 GATM

Weak evidence from PAR-CLIP, PMID 27292025 (12):
CAPZA1 PHB2 IL6R HCFC1 PHAF1 CAMLG CNNM3 PTPRB TRIM35 SUGT1 PF4 RIMS4
